Organism: Homo sapiens
Source: UniProt tissue, tissue

Members (14):
- CD7, CLEC12A, CLEC2A, CX3CR1, HAVCR2, KLRK1, LAIR1, LILRA2, LILRA3, LILRA5, LILRB2, PIK3AP1, PVRIG, ZNF683

Category: Natural killer (NK) cells